Acetylcholinesterase (AchE) Inhibition leads to Dysregulation of heart rate and vascular tone
Key event relationship 2007, AOP-Wiki
Upstream event: Acetylcholinesterase (AchE) Inhibition
Downstream event: Dysregulation of heart rate and vascular tone

Part of:
- Acetylcholinesterase inhibition leading to acute mortality (AOP 16)

Description:
Inhibition of AChE can lead to cardiovascular dysregulation when elevated acetylcholine levels overstimulate cholinergic receptors that regulate heart rate and vascular tone. In fish, acute mortality due to AChE inhibition is mediated by cardiovascular manifestations and the relationship between blood flow, gills, and respiratory physiology (Duangsawasdi and Klaverkamp 1979; Duangsawasdi 1978; McKim, Schmieder, Carlson, et al. 1987; McKim, Schmieder, Niemi, et al. 1987). In humans, cardiac effects are rarely the predominant factors leading to acute mortality caused by AChE inhibition because acute mortality is nearly always caused by respiratory failure in those cases. Nonetheless, it is still worth noting that cohort studies of patients exposed to organophosphate poisonings have documented a range of cardiovascular manifestations, including: abnormal electrocardiogram patterns, abnormal heart rate and blood pressure, and noncardiogenic pulmonary edema (Marrs 1993; Peter, Sudarsan, and Moran 2014).

Biological plausibility:
The cardiovascular system is sensitive to AChE inhibition due to vagal innervation of heart tissue and due to the presence of non-neuronal acetylcholine released by cardiomyocytes in the heart. Acetylcholine acts on muscarinic receptors in the heart and overstimulation of the main muscarinic receptor (M2) leads to bradycardia in humans and in fish (Costa, Duagsawasdi 1978, Hsieh, 2002).

Empirical evidence:
Fish
-
Studies in Rainbow Trout have consistently showed decreased heart rate in response to AChE inhibitor exposure. This has been shown for malathion, carbaryl (McKim et al. 1987), acephate, and fenitrothion (Duangsawasdi and Klaverkamp 1979)
-
Zebrafish and Xenopus embryos exposed to AChE organophosphate inhibitors exhibited cardiovascular impairments.
-
High concentrations (100 uM) of diazinon caused pericardial edema and compromised blood flow in Zebrafish embryos.
-
Chlorpyrifos treatment elicited a dose-dependent decrease in heart rate in both zebrafish and Xenopus embryos (Watson, 2014).
Mammals
-
In a study of pigs, dichlorvos treatment inhibited AChE activity and impacted multiple measures of cardiovascular impairment. Heart rate was significantly lowered from the first time point measured until the last time point (0.5-6 hours post-dichlorvos treatment). Pulmonary vascular resistance increased and peaked at 1 hour post-dichlorvos treatment (reported as PVRI, an index calculated based on a standard formula, “PVRI = (mean pulmonary arterial pressure minus pulmonary artery wedge pressure) / CI x 80” (Cui, 2013)
-
Impaired cardiovascular function has been observed in laboratory studies of beagle dogs exposed to the organophosphorus nerve agent, VX (S-(2-diisopropylaminoethyl)-O- ethylmethyl phosphonothiolate). Authors concluded that VX exposure increased capillary permeability in the lungs and they propose this could lead to high-permeability edema (Lainee, 1991). In another study in beagles, VX treatment was associated with small but significant decreases in heart rate, arterial and left intraventricular pressure, and contractility index (Robineau, 1987).
-
According to an electronic search of PubMed records published between 1966-April 2014, two-thirds of patients with organophosphate poisoning experienced cardiac manifestations. The search terms were “organophosphorus compounds or phosphoric acid esters AND poison or poisoning AND manifestations”. As reviewed in Peter, 2014, specific cardiac manifestations observed across organophosphate poisoning cases included:
-
Abnormal electrocardiogram patterns: QTc prolongation, ST-T segment changes and T wave abnormalities.
-
Heart rate (HR) abnormalities: brachycardia (slow HR), tachycardia (fast HR), supraventricular and ventricular arrhythmias, and ventricular premature complexes
-
Blood pressure alterations in the form of hypotension and hypertension
-
Noncardiogenic pulmonary edema
-
Histologic evidence of myocardial damage has been reported in animal studies and in autopsies from fatal human poisonings (Reviewed by Mars, 1993).

Uncertainties and inconsistencies:
While cardiovascular complications leading to death have been reported in cases of intermediate syndrome following OP poisoning in humans, the timeframe for these cases fall outside of the scope of AChE inhibition leading to acute mortality.

Known modulating factors:
In fish, OP insecticide toxicity at cardiovascular sites of action is dependent on physicochemical properties such as lipid solubility, degree of ionization, and environmental factors such as temperature (Duagsawasdi 1978, 1979).

Taxonomic applicability:
-
In fish, cardiovascular impairments are tightly connected to respiratory physiology, such that the cardio-respiratory manifestations of AChE inhibition lead to to acute mortality (McKim, 1987).
-
While impaired cardiovascular function is seen in humans and other mammals in cases of AChE inhibition, the subsequent contribution of cardiovascular impairment leading to death from cholinergic toxicity is minimal in humans. Even though cardiovascular effects have been observed in cases of organophosphate poisoning in humans, acute death from poisoning is usually caused by respiratory arrest mediated by the nervous system, independent of cardiovascular factors (Costa).

References:
Duangsawasdi, M. 1978. “Organophosphate Insecticide Toxicity in Rainbow Trout (Salmo Gairdneri). Effects of Temperature and Investigations on the Sites of Action.” Manitoba, Canada.: University of Manitoba.
Duangsawasdi, M, and JF Klaverkamp. 1979. “Acephate and Fenitrothion Toxicity in Rainbow Trout: Effects of Temperature Stress and Investigations on the Sites of Action.” In Aquatic Toxicology, Vol 2, STP 667:35–51. Philadelphia, PA.
McKim, James M., Patricia K. Schmieder, Richard W. Carlson, Evelyn P. Hunt, and Gerald J. Niemi. 1987. “Use of Respiratory-Cardiovascular Responses of Rainbow Trout (Salmo Gairdneri) in Identifying Acute Toxicity Syndromes in Fish: Part 1. Pentachlorophenol, 2,4-Dinitrophenol, Tricaine Methanesulfonate and 1-Octanol.” Environmental Toxicology and Chemistry 6 (4): 295–312. https://doi.org/10.1002/etc.5620060407.
McKim, James M., Patricia K. Schmieder, Gerald J. Niemi, Richard W. Carlson, and Tala R. Henry. 1987. “Use of Respiratory-Cardiovascular Responses of Rainbow Trout (Salmo Gairdneri) in Identifying Acute Toxicity Syndromes in Fish: Part 2. Malathion, Carbaryl, Acrolein and Benzaldehyde.” Environmental Toxicology and Chemistry 6 (4): 313–28. https://doi.org/10.1002/etc.5620060408.
Marrs, T. C. 1993. “Organophosphate Poisoning.” Pharmacology & Therapeutics 58 (1): 51–66. https://doi.org/10.1016/0163-7258(93)90066-m.
Peter, John Victor, Thomas Sudarsan, and John Moran. 2014. “Clinical Features of Organophosphate Poisoning: A Review of Different Classification Systems and Approaches.” Indian Journal of Critical Care Medicine 18 (11): 735–45. https://doi.org/10.4103/0972-5229.144017.
Cui, Juan, Chun-Sheng Li, Xin-Hua He, and Yu-Guo Song. 2013. “Protective Effects of Penehyclidine Hydrochloride on Acute Lung Injury Caused by Severe Dichlorvos Poisoning in Swine.” Chinese Medical Journal 126 (24): 4764–70.
Costa, LG. 2019. “Toxic Effects of Pesticides.” In Casarett and Doull’s Toxicology: The Basic Science of Poisons, 9th ed, 1055–1106. McGraw-Hill Education.
Hsieh, Dennis Jine-Yuan, and Ching-Fong Liao. 2002. “Zebrafish M2 Muscarinic Acetylcholine Receptor: Cloning, Pharmacological Characterization, Expression Patterns and Roles in Embryonic Bradycardia.” British Journal of Pharmacology 137 (6): 782–92. https://doi.org/10.1038/sj.bjp.0704930.
Lainee, P., P. Robineau, P. Guittin, H. Coq, and G. Benchetrit. 1991. “Mechanisms of Pulmonary Edema Induced by an Organophosphorus Compound in Anesthetized Dogs.” Fundamental and Applied Toxicology: Official Journal of the Society of Toxicology 17 (1): 177–85. https://doi.org/10.1016/0272-0590(91)90249-4.
Robineau, P., and P. Guittin. 1987. “Effects of an Organophosphorous Compound on Cardiac Rhythm and Haemodynamics in Anaesthetized and Conscious Beagle Dogs.” Toxicology Letters 37 (1): 95–102. https://doi.org/10.1016/0378-4274(87)90173-1.
Watson, Fiona L., Hayden Schmidt, Zackery K. Turman, Natalie Hole, Hena Garcia, Jonathan Gregg, Joseph Tilghman, and Erica A. Fradinger. 2014. “Organophosphate Pesticides Induce Morphological Abnormalities and Decrease Locomotor Activity and Heart Rate in Danio Rerio and Xenopus Laevis.” Environmental Toxicology and Chemistry 33 (6): 1337–45. https://doi.org/10.1002/etc.2559.